NHLRC1 (NHL repeat containing E3 ubiquitin protein ligase 1)
Homo sapiens, UbiBrowser, known E3 ligase substrates

E3 family: RING

Substrates (4):
- AGL (amylo-alpha-1,6-glucosidase and 4-alpha-glucanotransferase): Polyubiquitinates EPM2A/laforin and ubiquitinates AGL and targets them for proteasome-dependent degradation
- DVL2 (dishevelled segment polarity protein 2): PMID 22223637
- EPM2A (EPM2A glucan phosphatase, laforin): Ubiquitinated by NHLRC1/malin in a EPM2A/laforin-dependent manner (By similarity); PMID 22199232
- PPP1R3C (protein phosphatase 1 regulatory subunit 3C): Here, we show that the laforin-malin complex downregulates PTG-induced glycogen synthesis in FTO2B hepatoma cells through a mechanism involving ubiquitination and degradation of PTG; PMID 18029386
